# Cldn11
Organism: Mus musculus
Protein name: Claudin-11

Receptors in cell-cell communication lists:
- Cldn11 (Claudin-11): listed by Baccin 2020, CellChatDB v2, NicheNet v1; CLDN signalling; cell-cell contact; KEGG: mmu04514; membrane ligand; curators' verdict: correct
- Itgb1 (Integrin beta-1): listed by NicheNet v1; predicted